OptFlux repository model iMF721: long-chain fatty acid activation
Organism: an organism that the file does not name
2 reactions and 4 genes.
The model file names no subsystems; reactions are grouped by the subsystem or pathway that their identifiers have in BiGG, VMH, KEGG or MetaCyc, so a group may be only a fragment of its pathway.

- ATP + CoA + H+ + ocdca => PPi + AMP + strcoa in the cytosol. fatty-acid--CoA ligase (octadecanoate) (EC 6.2.1.3), encoded by (PSHAa1394 and PSHAb0502) or (PSHAa2132 and PSHAa2134).
- ATP + CoA + H+ + Myristic acid => PPi + AMP + Myristoyl-CoA in the cytosol. fatty-acid--CoA ligase (tetradecanoate) (EC 6.2.1.3), encoded by (PSHAa1394 and PSHAb0502) or (PSHAa2132 and PSHAa2134).